Organism: Homo sapiens

Subunits
Leukocyte surface antigen CD47 (CD47, UniProt Q08722). Has a role in both cell adhesion by acting as an adhesion receptor for THBS1 on platelets, and in the modulation of integrins. Plays an important role in memory formation and synaptic plasticity in the hippocampus (By similarity). Receptor for SIRPA, binding to which prevents maturation of immature dendritic cells and inhibits cytokine production by mature dendritic cells. Interaction with SIRPG mediates cell-cell adhesion, enhances superantigen-dependent T-cell-mediated proliferation and costimulates T-cell activation. May play a role in membrane transport and/or integrin dependent signal transduction. May prevent premature elimination of red blood cells. May be involved in membrane permeability changes induced following virus infection.
Integrin alpha-IIb (ITGA2B, UniProt P08514). Integrin alpha-IIb/beta-3 is a receptor for fibronectin, fibrinogen, plasminogen, prothrombin, thrombospondin and vitronectin. It recognizes the sequence R-G-D in a wide array of ligands. It recognizes the sequence H-H-L-G-G-G-A-K-Q-A-G-D-V in fibrinogen gamma chain. Following activation integrin alpha- IIb/beta-3 brings about platelet/platelet interaction through binding of soluble fibrinogen. This step leads to rapid platelet aggregation which physically plugs ruptured endothelial cell surface
Integrin beta-3 (ITGB3, UniProt P05106)
Proto-oncogene tyrosine-protein kinase Src (SRC, UniProt P12931), EC 2.7.10.2. ATP + a [protein]-L-tyrosine = ADP + a [protein]-L-tyrosine phosphate

Enzyme or complex: ITGA2b-ITGB3-CD47-SRC complex